Reaction: HCl + trans-2-Chloro-4-carboxymethylenebut-2-en-1,4-olide <-> 2,5-Dichloro-cis,cis-muconate (SABIO-RK)